PF ameliorates neuroinflammation induced by ABO
Cognitive improvement effects of PF-04957325, a phosphodiesterase-8 inhibitor, in mouse models of Alzheimer’s disease via modulating neuroinflammation. Tian-yang Guo, et al. Int J Neuropsychopharmacol. 2025 May;28(5). PMC12116884, F9

PF ameliorates neuroinflammation induced by AβO. PDE8 inhibitor alleviated AD through various mechanisms, including attenuating microglia-mediated neuroinflammation, upregulating the expression of BDNF, and inhibiting Aβ generation, which may be related to the PDE8/cAMP/CREB signaling pathway. AβO, amyloid-β oligomers; AD, Alzheimer’s disease; cAMP, cyclic adenosine monophosphate; BDNF, brain-derived neurotrophic factor; CREB, cAMP response element-binding protein; PDE8, phosphodiesterase-8; PF, PF-04957325

Candidate Homo sapiens genes, from OCR of the figure and alias matching: ARG1, CD68, BDNF, SYP
